procainamide
Type: chemical
Organism: Homo sapiens
Identifier: CHEBI:8428

Targets:
procainamide (chemical) down-regulates the activity of ACHE by chemical inhibition. PMID 9301662